lactofen
Mus musculus, Comparative Toxicogenomics Database, MeSH C055370

Lactofen results in increased expression of:
- Cat (PMID 3354002)

Effects on cell and tissue processes:
- lactofen results in increased acyl-CoA oxidase activity, in Liver (PMID 3354002)
